MNXR116637: RXN-10998.c

Reaction: desferrioxamine E (MNXM1107706) + diphosphate (MNXM11) + H(+) (MNXM1) + AMP (MNXM728294) = ATP (MNXM3) + desferrioxamine G (MNXM8534)
Mass and charge balanced.
Compounds:
- desferrioxamine E (MNXM1107706; chebi:50437), C27H48N6O9, charge 0, SMILES O=C1CCC(=O)N(O)CCCCCNC(=O)CCC(=O)N(O)CCCCCNC(=O)CCC(=O)N(O)CCCCCN1
- diphosphate (MNXM11; chebi:33019), HO7P2, charge -3, SMILES [H]OP(=O)([O-])OP(=O)([O-])[O-]
- H(+) (MNXM1; mnx:PROTON), H, charge 1, SMILES [H+]
- AMP (MNXM728294; chebi:456215), C10H12N5O7P, charge -2, SMILES NC1=NC=NC2=C1N=CN2[C@@H]1O[C@H](COP(=O)([O-])[O-])[C@@H](O)[C@H]1O
- ATP (MNXM3; chebi:30616), C10H12N5O13P3, charge -4, SMILES NC1=NC=NC2=C1N=CN2[C@@H]1O[C@H](COP(=O)([O-])OP(=O)([O-])OP(=O)([O-])[O-])[C@@H](O)[C@H]1O
- desferrioxamine G (MNXM8534; chebi:50439), C27H50N6O10, charge 0, SMILES NCCCCCN(O)C(=O)CCC(=O)NCCCCCN(O)C(=O)CCC(=O)NCCCCCN(O)C(=O)CCC(=O)O
EC numbers: 6.3.3; 6.3.3.-

The same reaction in each source database:
- MetaCyc RXN-10998: desferrioxamine G1 + ATP => H+ + desferrioxamine E + AMP + diphosphate
- ModelSEED rxn21297 (RXN-10998.c): ATP + deferrioxamine G = PPi + AMP + 2 H+ + deferrioxamine E
